SYBU (syntabulin (syntaxin-interacting))
Signalling relations curated in SPIKE. Organism: Homo sapiens.

Interacts with: RPL29 (Y2H) [PMID 16169070]; ATXN1 (Y2H) [PMID 16713569]; DTNBP1 (Y2H) [PMID 17043677]